Reaction catalysed:
- 2-O-(alpha-D-glucopyranosyl)-sn-glycerol 3-phosphate + H2O = 2-O-(alpha-D-glucopyranosyl)glycerol + phosphate
Rhea reactions: 2-O-(alpha-D-glucopyranosyl)-sn-glycerol 3-phosphate + H2O = 2-O-(alpha-D-glucopyranosyl)glycerol + phosphate (RHEA:22652)

Swiss-Prot proteins (1 in 1 organisms):
- Synechocystis sp. (strain ATCC 27184 / PCC 6803 / Kazusa): stpA (Q55034)

This is EC 3.1.3.69, glucosylglycerol 3-phosphatase.
Class: Hydrolases (EC 3.-.-.-) > Acting on ester bonds (EC 3.1.-.-) > Phosphoric monoester hydrolases (EC 3.1.3.-)
Comments:
- Acts with EC 2.4.1.213 to form glucosylglycerol, an osmolyte that endows cyanobacteria with resistance to salt.
